MNXR204419: reaction in the MetaNetX namespace

Reaction: CMP (MNXM1103302) + 1,2-distearoylphosphatidylethanolamine (MNXM733922) = CDP-ethanolamine (MNXM1103456) + diglyceride (MNXM1560580)
Not balanced or not checked.
Compounds:
- CMP (MNXM1103302; chebi:60377), C9H12N3O8P, charge -2, SMILES NC1=NC(=O)N([C@@H]2O[C@H](COP(=O)([O-])[O-])[C@@H](O)[C@H]2O)C=C1
- 1,2-distearoylphosphatidylethanolamine (MNXM733922; chebi:47764), C41H82NO8P, charge 0, SMILES CCCCCCCCCCCCCCCCCC(=O)OCC(COP(=O)(O)OCCN)OC(=O)CCCCCCCCCCCCCCCCC
- CDP-ethanolamine (MNXM1103456; chebi:57876), C11H19N4O11P2, charge -1, SMILES NC1=NC(=O)N([C@@H]2O[C@H](COP(=O)([O-])OP(=O)([O-])OCC[NH3+])[C@@H](O)[C@H]2O)C=C1
- diglyceride (MNXM1560580; vmhM:dag_hs), C47H68O5, charge 0, SMILES CCC=CCC=CCC=CCC=CCC=CCC=CCCC(=O)OCC(CO)OC(=O)CCC=CCC=CCC=CCC=CCC=CCC=CCC

The same reaction in each source database:
- VMH CEPTE: CDP-ethanolamine(1-) + diglyceride => h + CMP + phosphatidylethanolamine
